Organism: Schizosaccharomyces pombe
Source: iPTMnet
Note: the organism is that of the substrates

Substrates (phosphorylation sites) (1):
- dam1 (DASH complex subunit Dam1): S143 (UniProt); PMID 22375062

Enzyme: plo1
